Reaction: (R)-2-Hydroxyglutarate + Glutaconyl-1-CoA <-> (E)-Glutaconate + (R)-2-Hydroxyglutaryl-CoA (SABIO-RK)

Acidaminococcus fermentans: glutaconate CoA-transferase (EC 2.8.3.12), gctA (Q59111), gctB (Q59112), gctA (Q59111). Source: Glutaconate CoA-transferase from Acidaminococcus fermentans (PMID 6945182).
  Glutaconyl-1-CoA + (R)-2-Hydroxyglutarate => (E)-Glutaconate + (R)-2-Hydroxyglutaryl-CoA; pH 7, 25 °C; Km((R)-2-Hydroxyglutarate) 0.0015 M, concentration(Glutaconyl-1-CoA) 0.0001 M